Pathway figure: Isoleucine biosynthesis pathway in yeast S
Paper: Improving isobutanol production with the yeast Saccharomyces cerevisiae by successively blocking competing metabolic pathways as well as ethanol and glycerol formation. Johannes Wess, et al. Biotechnol Biofuels. 2019;12:173. PMC6604370, F3

Caption: Isoleucine biosynthesis pathway in yeast S. cerevisiae
